Pathway figure: IGF-1R/AKT pathway determines cell fate in response to p53
Paper: The IGF-1R/AKT pathway determines cell fate in response to p53. Lei Duan, et al. Transl Cancer Res. 2016 Dec;5(6):664-675. PMC5617345, F4

Caption: (Left) DNA damaging stress stabilizes p53 and activates the IGF-1R pathway. AKT inhibits p53-dependent apoptosis by inhibiting GSK3b and reducing TIP60-dependent acetylation of p53 at K120. At the same time, mTORC1 activated downstream of AKT promotes p53 protein synthesis. mTORC1 activity contributes to p53-mediated senescence. (Right) IGF-1R and AKT inhibitors increase p53-dependent apoptosis by increasing GSK3b activity, which increases TIP60-dependent acetylation of p53 at K120. At the same time, IGF-1R and AKT inhibitors block mTORC1 activity and mTORC1-dependent p53 synthesis, thus reducing p53-mediated senescence.
